Foodborne trematodiasis
KEGG disease H01617
Also called: Foodborne trematode infection
Category: Parasitic infectious disease

Foodborne trematode infections, which are caused by four main genera: Clonorchis spp. that cause clonorchiasis, Opisthorchis spp. that cause opisthorchiasis, Fasciola spp. that cause fascioliasis and Paragonimus spp. that cause paragonimiasis. Foodborne trematode infections are accomplished through ingestion of metacercariae by eating raw or insufficiently cooked freshwater fish (C. sinensis, Opisthorchis spp., Echinostoma spp., heterophyids, Metagonimus spp.), freshwater crab or crayfish (Paragonimus spp.), aquatic plants (Fasciola spp., Fasciolopsis buski), snails or tadpoles (Echinostoma spp.), or by drinking contaminated water (Fasciola spp.).

## Pathogens
  Haplorchis spp.
  Heterophyes heterophyes
  Metagonimus yokogawai
  Metagonimus takahashii
  Clonorchis sinensis
  Opisthorchis felineus
  Opisthorchis viverrini
  Paragonimus westermani complex
  Paragonimus skrjabini complex
  Paragonimus miyazakii
  Paragonimus africanus
  Paragonimus heterotremus
  Paragonimus kellicotti
  Paragonimus mexicanus
  Paragonimus uterbilateralis
  Fasciolopsis buski
  Fasciola hepatica
  Fasciola gigantica
  Echinostoma hortense
  Echinostoma angustitestis
  Echinostoma cinetorchis
  Echinostoma echinatum
  Echinostoma ilocanum
  Echinostoma macrorchis
  Echinostoma malayanum
  Echinostoma revolutum

## Drugs
  Praziquantel

## Subgroups
  Clonorchiasis
  Fascioliasis
  Opisthorchiasis
  Paragonimiasis

## Classification
  Human diseases in ICD-11 classification > 01 Certain infectious or parasitic diseases > Parasitic diseases > Helminthiases > Diseases due to trematodes > 1F8Y  Other specified diseases due to trematodes
  Genome-based classification of infectious diseases > Parasitic infections (animals) > Infections caused by flat worms

## Cross-references
  ICD-11: 1F8Y
  MeSH: D014201

## References
  Keiser J and Utzinger J. Emerging foodborne trematodiasis. Emerg Infect Dis 11:1507-14 (2005) doi:10.3201/eid1110.050614
  Fried B and Abruzzi A. Food-borne trematode infections of humans in the United States of America. Parasitol Res 106:1263-80 (2010) doi:10.1007/s00436-010-1807-0
  Keiser J and Utzinger J. Food-borne trematodiases. Clin Microbiol Rev 22:466-83 (2009) doi:10.1128/CMR.00012-09
